Pathway: terpenoid biosynthesis
Organism: Gibberella zeae (strain ATCC MYA-4620 / CBS 123657 / FGSC 9075 / NRRL 31084 / PH-1) (Wheat head blight fungus) (Fusarium graminearum)

Class: Secondary metabolite biosynthesis

Member: Non-reducing polyketide synthase dpfgA, gene dpfgA, UniProt I1RL11, EC 2.3.1.-
  Function: Non-reducing polyketide synthase; part of the gene cluster that mediates the biosynthesis of diterpenoid pyrones (PubMed:32286350, PubMed:36294594, PubMed:37504684). The first step of the pathway is the synthesis of the alpha-pyrone moiety by the polyketide synthase dpfgA via condensation of one acetyl-CoA starter unit with 3 malonyl-CoA units and 2 methylations (Probable). The alpha-pyrone is then combined with geranylgeranyl pyrophosphate (GGPP) formed by the GGPP synthase dpfgD through the action of the prenyltransferase dpfgC to yield a linear alpha-pyrone diterpenoid (Probable). Subsequent steps in the diterpenoid pyrone biosynthetic pathway involve the decalin core formation, which is initiated by the epoxidation of the C10-C11 olefin by the FAD-dependent oxidoreductase dpfgE, and is followed by a cyclization cascade catalyzed by the terpene cyclase dpfgB (Probable). The short chain dehydrogenase/reductase dpfgG then oxidizes the 8S hydroxy group to a ketone and the short chain dehydrogenase/reductase dpfgH reduces the ketone to the 8R hydroxy group to yield higginsianin B (PubMed:32286350). Higginsianin B is further methylated by the methyltransferase dpfgI to produce the intermediate named FDDP B (PubMed:32286350). The cytochrome P450 monooxygenase dfgpJ then catalyzes a three-step oxidation at C-27 to generate a carboxylic acid as well as C-26 hydroxylation (PubMed:32286350). Finally, methyltransferase dpfgK methylates the carboxylic acid generated by dpfgJ, yielding the final diterpenoid pyrones from the pathway which were named FDDP D and FDDP E (PubMed:32286350).
  Evidence for the pathway: experimental (PMID:37504684)
Member: Terpene cyclase dpfgB, gene dpfgB, UniProt P9WEY0, EC 4.2.3.-
  Location: Membrane; Multi-pass membrane protein
  Function: Terpene cyclase; part of the gene cluster that mediates the biosynthesis of diterpenoid pyrones (PubMed:32286350). The first step of the pathway is the synthesis of the alpha-pyrone moiety by the polyketide synthase dpfgA via condensation of one acetyl-CoA starter unit with 3 malonyl-CoA units and 2 methylations (Probable). The alpha-pyrone is then combined with geranylgeranyl pyrophosphate (GGPP) formed by the GGPP synthase dpfgD through the action of the prenyltransferase dpfgC to yield a linear alpha-pyrone diterpenoid (Probable). Subsequent steps in the diterpenoid pyrone biosynthetic pathway involve the decalin core formation, which is initiated by the epoxidation of the C10-C11 olefin by the FAD-dependent oxidoreductase dpfgE, and is followed by a cyclization cascade catalyzed by the terpene cyclase dpfgB (Probable). The short chain dehydrogenase/reductase dpfgG then oxidizes the 8S hydroxy group to a ketone and the short chain dehydrogenase/reductase dpfgH reduces the ketone to the 8R hydroxy group to yield higginsianin B (PubMed:32286350). Higginsianin B is further methylated by the methyltransferase dpfgI to produce the intermediate named FDDP B (PubMed:32286350). The cytochrome P450 monooxygenase dfgpJ then catalyzes a three-step oxidation at C-27 to generate a carboxylic acid as well as C-26 hydroxylation (PubMed:32286350). Finally, methyltransferase dpfgK methylates the carboxylic acid generated by dpfgJ, yielding the final diterpenoid pyrones from the pathway which were named FDDP D and FDDP E (PubMed:32286350).
  Evidence for the pathway: curator inference (PMID:32286350)
Member: Polyprenyl transferase dpfgC, gene dpfgC, UniProt I1RL16, EC 2.5.1.-
  Cofactors: Mg(2+)
  Location: Membrane; Multi-pass membrane protein
  Function: Polyprenyl transferase; part of the gene cluster that mediates the biosynthesis of diterpenoid pyrones (PubMed:32286350). The first step of the pathway is the synthesis of the alpha-pyrone moiety by the polyketide synthase dpfgA via condensation of one acetyl-CoA starter unit with 3 malonyl-CoA units and 2 methylations (Probable). The alpha-pyrone is then combined with geranylgeranyl pyrophosphate (GGPP) formed by the GGPP synthase dpfgD through the action of the prenyltransferase dpfgC to yield a linear alpha-pyrone diterpenoid (Probable). Subsequent steps in the diterpenoid pyrone biosynthetic pathway involve the decalin core formation, which is initiated by the epoxidation of the C10-C11 olefin by the FAD-dependent oxidoreductase dpfgE, and is followed by a cyclization cascade catalyzed by the terpene cyclase dpfgB (Probable). The short chain dehydrogenase/reductase dpfgG then oxidizes the 8S hydroxy group to a ketone and the short chain dehydrogenase/reductase dpfgH reduces the ketone to the 8R hydroxy group to yield higginsianin B (PubMed:32286350). Higginsianin B is further methylated by the methyltransferase dpfgI to produce the intermediate named FDDP B (PubMed:32286350). The cytochrome P450 monooxygenase dfgpJ then catalyzes a three-step oxidation at C-27 to generate a carboxylic acid as well as C-26 hydroxylation (PubMed:32286350). Finally, methyltransferase dpfgK methylates the carboxylic acid generated by dpfgJ, yielding the final diterpenoid pyrones from the pathway which were named FDDP D and FDDP E (PubMed:32286350).
  Evidence for the pathway: curator inference (PMID:32286350)
Member: Geranylgeranyl pyrophosphate synthase dpfgD, gene dpfgD, UniProt I1RL14, EC 2.5.1.-, 2.5.1.1, 2.5.1.29, 2.5.1.10
  isopentenyl diphosphate + dimethylallyl diphosphate = (2E)-geranyl diphosphate + diphosphate [RHEA:22408]
  isopentenyl diphosphate + (2E)-geranyl diphosphate = (2E,6E)-farnesyl diphosphate + diphosphate [RHEA:19361]
  isopentenyl diphosphate + (2E,6E)-farnesyl diphosphate = (2E,6E,10E)-geranylgeranyl diphosphate + diphosphate [RHEA:17653]
  Cofactors: Mg(2+)
  Evidence for the pathway: experimental (PMID:37504684)
Member: FAD-dependent monooxygenase dpfgE, gene dpfgE, UniProt A0A098DME4, EC 1.-.-.-
  Cofactors: FAD
  Location: Membrane; Single-pass membrane protein
  Function: FAD-dependent monooxygenase; part of the gene cluster that mediates the biosynthesis of diterpenoid pyrones (PubMed:32286350). The first step of the pathway is the synthesis of the alpha-pyrone moiety by the polyketide synthase dpfgA via condensation of one acetyl-CoA starter unit with 3 malonyl-CoA units and 2 methylations (Probable). The alpha-pyrone is then combined with geranylgeranyl pyrophosphate (GGPP) formed by the GGPP synthase dpfgD through the action of the prenyltransferase dpfgC to yield a linear alpha-pyrone diterpenoid (Probable). Subsequent steps in the diterpenoid pyrone biosynthetic pathway involve the decalin core formation, which is initiated by the epoxidation of the C10-C11 olefin by the FAD-dependent oxidoreductase dpfgE, and is followed by a cyclization cascade catalyzed by the terpene cyclase dpfgB (Probable). The short chain dehydrogenase/reductase dpfgG then oxidizes the 8S hydroxy group to a ketone and the short chain dehydrogenase/reductase dpfgH reduces the ketone to the 8R hydroxy group to yield higginsianin B (PubMed:32286350). Higginsianin B is further methylated by the methyltransferase dpfgI to produce the intermediate named FDDP B (PubMed:32286350). The cytochrome P450 monooxygenase dfgpJ then catalyzes a three-step oxidation at C-27 to generate a carboxylic acid as well as C-26 hydroxylation (PubMed:32286350). Finally, methyltransferase dpfgK methylates the carboxylic acid generated by dpfgJ, yielding the final diterpenoid pyrones from the pathway which were named FDDP D and FDDP E (PubMed:32286350).
  Evidence for the pathway: curator inference (PMID:32286350)
Member: Short chain dehydrogenase/reductase dpfgG, gene dpfgG, UniProt P9WEW9, EC 1.1.1.-
  Function: Short chain dehydrogenase/reductase; part of the gene cluster that mediates the biosynthesis of diterpenoid pyrones (PubMed:32286350). The first step of the pathway is the synthesis of the alpha-pyrone moiety by the polyketide synthase dpfgA via condensation of one acetyl-CoA starter unit with 3 malonyl-CoA units and 2 methylations (Probable). The alpha-pyrone is then combined with geranylgeranyl pyrophosphate (GGPP) formed by the GGPP synthase dpfgD through the action of the prenyltransferase dpfgC to yield a linear alpha-pyrone diterpenoid (Probable). Subsequent steps in the diterpenoid pyrone biosynthetic pathway involve the decalin core formation, which is initiated by the epoxidation of the C10-C11 olefin by the FAD-dependent oxidoreductase dpfgE, and is followed by a cyclization cascade catalyzed by the terpene cyclase dpfgB (Probable). The short chain dehydrogenase/reductase dpfgG then oxidizes the 8S hydroxy group to a ketone and the short chain dehydrogenase/reductase dpfgH reduces the ketone to the 8R hydroxy group to yield higginsianin B (PubMed:32286350). Higginsianin B is further methylated by the methyltransferase dpfgI to produce the intermediate named FDDP B (PubMed:32286350). The cytochrome P450 monooxygenase dfgpJ then catalyzes a three-step oxidation at C-27 to generate a carboxylic acid as well as C-26 hydroxylation (PubMed:32286350). Finally, methyltransferase dpfgK methylates the carboxylic acid generated by dpfgJ, yielding the final diterpenoid pyrones from the pathway which were named FDDP D and FDDP E (PubMed:32286350).
  Evidence for the pathway: experimental (PMID:32286350)
Member: Short chain dehydrogenase/reductase dpfgH, gene dpfgH, UniProt I1RL15, EC 1.1.1.-
  Location: Membrane; Single-pass membrane protein
  Function: Short chain dehydrogenase/reductase; part of the gene cluster that mediates the biosynthesis of diterpenoid pyrones (PubMed:32286350). The first step of the pathway is the synthesis of the alpha-pyrone moiety by the polyketide synthase dpfgA via condensation of one acetyl-CoA starter unit with 3 malonyl-CoA units and 2 methylations (Probable). The alpha-pyrone is then combined with geranylgeranyl pyrophosphate (GGPP) formed by the GGPP synthase dpfgD through the action of the prenyltransferase dpfgC to yield a linear alpha-pyrone diterpenoid (Probable). Subsequent steps in the diterpenoid pyrone biosynthetic pathway involve the decalin core formation, which is initiated by the epoxidation of the C10-C11 olefin by the FAD-dependent oxidoreductase dpfgE, and is followed by a cyclization cascade catalyzed by the terpene cyclase dpfgB (Probable). The short chain dehydrogenase/reductase dpfgG then oxidizes the 8S hydroxy group to a ketone and the short chain dehydrogenase/reductase dpfgH reduces the ketone to the 8R hydroxy group to yield higginsianin B (PubMed:32286350). Higginsianin B is further methylated by the methyltransferase dpfgI to produce the intermediate named FDDP B (PubMed:32286350). The cytochrome P450 monooxygenase dfgpJ then catalyzes a three-step oxidation at C-27 to generate a carboxylic acid as well as C-26 hydroxylation (PubMed:32286350). Finally, methyltransferase dpfgK methylates the carboxylic acid generated by dpfgJ, yielding the final diterpenoid pyrones from the pathway which were named FDDP D and FDDP E (PubMed:32286350).
  Evidence for the pathway: experimental (PMID:32286350)
Member: O-methyltransferase dpfgI, gene dpfgI, UniProt I1RL18, EC 2.1.1.-
  Function: O-methyltransferase; part of the gene cluster that mediates the biosynthesis of diterpenoid pyrones (PubMed:32286350). The first step of the pathway is the synthesis of the alpha-pyrone moiety by the polyketide synthase dpfgA via condensation of one acetyl-CoA starter unit with 3 malonyl-CoA units and 2 methylations (Probable). The alpha-pyrone is then combined with geranylgeranyl pyrophosphate (GGPP) formed by the GGPP synthase dpfgD through the action of the prenyltransferase dpfgC to yield a linear alpha-pyrone diterpenoid (Probable). Subsequent steps in the diterpenoid pyrone biosynthetic pathway involve the decalin core formation, which is initiated by the epoxidation of the C10-C11 olefin by the FAD-dependent oxidoreductase dpfgE, and is followed by a cyclization cascade catalyzed by the terpene cyclase dpfgB (Probable). The short chain dehydrogenase/reductase dpfgG then oxidizes the 8S hydroxy group to a ketone and the short chain dehydrogenase/reductase dpfgH reduces the ketone to the 8R hydroxy group to yield higginsianin B (PubMed:32286350). Higginsianin B is further methylated by the methyltransferase dpfgI to produce the intermediate named FDDP B (PubMed:32286350). The cytochrome P450 monooxygenase dfgpJ then catalyzes a three-step oxidation at C-27 to generate a carboxylic acid as well as C-26 hydroxylation (PubMed:32286350). Finally, methyltransferase dpfgK methylates the carboxylic acid generated by dpfgJ, yielding the final diterpenoid pyrones from the pathway which were named FDDP D and FDDP E (PubMed:32286350).
  Evidence for the pathway: experimental (PMID:32286350)
Member: Cytochrome P450 monooxygenase dpfgJ, gene dpfgJ, UniProt I1RL13, EC 1.-.-.-
  Cofactors: heme
  Location: Membrane; Single-pass membrane protein
  Function: Cytochrome P450 monooxygenase; part of the gene cluster that mediates the biosynthesis of diterpenoid pyrones (PubMed:32286350). The first step of the pathway is the synthesis of the alpha-pyrone moiety by the polyketide synthase dpfgA via condensation of one acetyl-CoA starter unit with 3 malonyl-CoA units and 2 methylations (Probable). The alpha-pyrone is then combined with geranylgeranyl pyrophosphate (GGPP) formed by the GGPP synthase dpfgD through the action of the prenyltransferase dpfgC to yield a linear alpha-pyrone diterpenoid (Probable). Subsequent steps in the diterpenoid pyrone biosynthetic pathway involve the decalin core formation, which is initiated by the epoxidation of the C10-C11 olefin by the FAD-dependent oxidoreductase dpfgE, and is followed by a cyclization cascade catalyzed by the terpene cyclase dpfgB (Probable). The short chain dehydrogenase/reductase dpfgG then oxidizes the 8S hydroxy group to a ketone and the short chain dehydrogenase/reductase dpfgH reduces the ketone to the 8R hydroxy group to yield higginsianin B (PubMed:32286350). Higginsianin B is further methylated by the methyltransferase dpfgI to produce the intermediate named FDDP B (PubMed:32286350). The cytochrome P450 monooxygenase dfgpJ then catalyzes a three-step oxidation at C-27 to generate a carboxylic acid as well as C-26 hydroxylation (PubMed:32286350). Finally, methyltransferase dpfgK methylates the carboxylic acid generated by dpfgJ, yielding the final diterpenoid pyrones from the pathway which were named FDDP D and FDDP E (PubMed:32286350).
  Evidence for the pathway: experimental (PMID:32286350)
Member: S-adenosyl-L-methionine-dependent methyltransferase dpfgK, gene dpfgK, UniProt I1RL12, EC 2.1.1.-
  Function: S-adenosyl-L-methionine-dependent methyltransferase; part of the gene cluster that mediates the biosynthesis of diterpenoid pyrones (PubMed:32286350). The first step of the pathway is the synthesis of the alpha-pyrone moiety by the polyketide synthase dpfgA via condensation of one acetyl-CoA starter unit with 3 malonyl-CoA units and 2 methylations (Probable). The alpha-pyrone is then combined with geranylgeranyl pyrophosphate (GGPP) formed by the GGPP synthase dpfgD through the action of the prenyltransferase dpfgC to yield a linear alpha-pyrone diterpenoid (Probable). Subsequent steps in the diterpenoid pyrone biosynthetic pathway involve the decalin core formation, which is initiated by the epoxidation of the C10-C11 olefin by the FAD-dependent oxidoreductase dpfgE, and is followed by a cyclization cascade catalyzed by the terpene cyclase dpfgB (Probable). The short chain dehydrogenase/reductase dpfgG then oxidizes the 8S hydroxy group to a ketone and the short chain dehydrogenase/reductase dpfgH reduces the ketone to the 8R hydroxy group to yield higginsianin B (PubMed:32286350). Higginsianin B is further methylated by the methyltransferase dpfgI to produce the intermediate named FDDP B (PubMed:32286350). The cytochrome P450 monooxygenase dfgpJ then catalyzes a three-step oxidation at C-27 to generate a carboxylic acid as well as C-26 hydroxylation (PubMed:32286350). Finally, methyltransferase dpfgK methylates the carboxylic acid generated by dpfgJ, yielding the final diterpenoid pyrones from the pathway which were named FDDP D and FDDP E (PubMed:32286350).
  Evidence for the pathway: experimental (PMID:32286350)
